probable chemotaxis transducer probable methyl-accepting chemotaxis protein (PA1646)

Organism: Pseudomonas aeruginosa PAO1
Location: Cytoplasmic Membrane
General function: signal transduction
Specific function: signal transducer activity